Reaction: an adenosine in mRNA + formaldehyde + CO2 + succinate = an N(6)-methyladenosine in mRNA + 2-oxoglutarate + O2
Not balanced or not checked.
Compounds:
- an adenosine in mRNA (MNXM1090464; rheaG:12414)
- formaldehyde (MNXM1364673; chebi:16842), CH2O, charge 0, SMILES [H]C([H])=O
- CO2 (MNXM13; chebi:16526), CO2, charge 0, SMILES O=C=O
- succinate (MNXM25; chebi:30031), C4H4O4, charge -2, SMILES O=C([O-])CCC(=O)[O-]
- an N(6)-methyladenosine in mRNA (MNXM1090466; rheaG:12417)
- 2-oxoglutarate (MNXM1368744; chebi:16810), C5H4O5, charge -2, SMILES O=C([O-])CCC(=O)C(=O)[O-]
- O2 (MNXM735438; chebi:15379), O2, charge 0, SMILES O=O

The same reaction in each source database:
- Rhea: an N(6)-methyladenosine in mRNA + 2-oxoglutarate + O2 = an adenosine in mRNA + formaldehyde + succinate + CO2

Names: mRNA N(6)-methyladenine demethylase
EC numbers: 1.14.11.53 (mRNA N(6)-methyladenine demethylase)
Source identifiers: Rhea 49520
MetaNetX MNXR169376
